B bronchiseptica and T retortaeformis coinfection (SBML model, repository KevinJChen/cellcollective) (part 1 of 2)

Publication: PMID 22253585

Co-infections alter the host immune response but how the systemic and local processes at the site of infection interact is still unclear. The majority of studies on co-infections concentrate on one of the infecting species, an immune function or group of cells and often focus on the initial phase of the infection. Here, we used a combination of experiments and mathematical modelling to investigate the network of immune responses against single and co-infections with the respiratory bacterium Bordetella bronchiseptica and the gastrointestinal helminth Trichostrongylus retortaeformis. Our goal was to identify representative mediators and functions that could capture the essence of the host immune response as a whole, and to assess how their relative contribution dynamically changed over time and between single and co-infected individuals. Network-based discrete dynamic models of single infections were built using current knowledge of bacterial and helminth immunology; the two single infection models were combined into a co-infection model that was then verified by our empirical findings. Simulations showed that a T helper cell mediated antibody and neutrophil response led to phagocytosis and clearance of B. bronchiseptica from the lungs. This was consistent in single and co-infection with no significant delay induced by the helminth. In contrast, T. retortaeformis intensity decreased faster when co-infected with the bacterium. Simulations suggested that the robust recruitment of neutrophils in the co-infection, added to the activation of IgG and eosinophil driven reduction of larvae, which also played an important role in single infection, contributed to this fast clearance. Perturbation analysis of the models, through the knockout of individual nodes (immune cells), identified the cells critical to parasite persistence and clearance both in single and co-infections. Our integrated approach captured the within-host immuno-dynamics of bacteria-helminth infection and identified key components that can be crucial for explaining individual variability between single and co-infections in natural populations.

Compartments: extracellular; cytosol

Species
- IS [extracellular]: symbol S_52; fixed. T. retortaeformis Larvae (mouse)
- DCII_TRetortaeformis [cytosol]: symbol S_1; initial 0; levels 0-1. Dendritic cells in systemic compartment for T. retortaeformis pathway in co-infection (mouse): http://www.ncbi.nlm.nih.gov/mesh/68003713
- EC_TRetortaeformis [cytosol]: symbol S_2; initial 0; levels 0-1. Epithelial cells lungs/intestine (mouse) in the T. retortaeformis infection. For more info: http://www.ncbi.nlm.nih.gov/mesh/68004847
- IgE [cytosol]: symbol S_3; initial 0; levels 0-1. Antibody E (mouse)
- Th2I_TRetortaeformis [cytosol]: symbol S_4; initial 0; levels 0-1. Th2 cells in lungs/small intestine in T Retortaeformis pathway in co-infection For more information: http://www.ncbi.nlm.nih.gov/mesh/68018418
- IL12II [cytosol]: symbol S_5; initial 0; levels 0-1. Interleukin 12 in systemic compartment (mouse)
- TTSSII [cytosol]: symbol S_6; initial 0; levels 0-1. Type three secretion system in systemic compartment (mouse)
- Th1I_Bacterium [cytosol]: symbol S_7; initial 0; levels 0-1. T helper cells subtype I in lungs/small intestine for co-infection (mouse): http://www.ncbi.nlm.nih.gov/mesh/68006377
- IgA_TRetortaeformis [cytosol]: symbol S_8; initial 0; levels 0-1. Antibody A for T. Retortaeformis pathway in co-infection (mouse): Composed of 2 IGH chains: http://www.ncbi.nlm.nih.gov/gene/3492 4 IGL chains:
- AD [cytosol]: symbol S_9; initial 0; levels 0-1. T. retortaeformis- a gastrointestinal helmith (mouse)
- EL [cytosol]: symbol S_10; initial 0; levels 0-1. resident eosinophils (mouse) for more info: http://www.ncbi.nlm.nih.gov/mesh/68004804
- IL13 [cytosol]: symbol S_11; initial 0; levels 0-1. Interleukin 13 (mouse) UniProt AccessionID: P20109
- EL2 [cytosol]: symbol S_12; initial 0; levels 0-1. recruited eosinophils (mouse) for more info: http://www.ncbi.nlm.nih.gov/mesh/68004804
- MPI_Bacterium [cytosol]: symbol S_13; initial 0; levels 0-1. Macrophages in the lungs for Bacterium pathway in co-infection (mouse): http://www.ncbi.nlm.nih.gov/mesh/68008264
- TNE [cytosol]: symbol S_14; initial 0; levels 0-1. Total neutrophils (mouse): http://www.ncbi.nlm.nih.gov/mesh/68009504
- Th1II_Bacterium [cytosol]: symbol S_15; initial 0; levels 0-1. T helper cells subtype I in systemic compartment for Bacterium in co-infection (mouse): http://www.ncbi.nlm.nih.gov/mesh/68006377
- IgG_Bacterium [cytosol]: symbol S_16; initial 0; levels 0-1. Antibody G in Bacterium pathway of Co-infection For more info: http://www.ncbi.nlm.nih.gov/mesh/68007074
- DP [cytosol]: symbol S_17; initial 0; levels 0-1. Referred to as DNE (dead neutrophils) in Thakar et. al paper
- PIC [cytosol]: symbol S_18; initial 0; levels 0-1. Pro-inflammatory cytokines (mouse) for more info: http://www.ncbi.nlm.nih.gov/mesh/68016207
- BC_TRetortaeformis [cytosol]: symbol S_19; initial 0; levels 0-1. B Cells in the T. retortaeformis pathway of co-infection (mouse): http://www.ncbi.nlm.nih.gov/mesh/68001402
- Th2II_Bacterium [cytosol]: symbol S_20; initial 0; levels 0-1. Th2 cells in systemic compartment for Bacterium pathway in co-infection (mouse): http://www.ncbi.nlm.nih.gov/mesh/68006377
- IL4I [cytosol]: symbol S_21; initial 0; levels 0-1. Interleukin 4 in the small intestines/lungs (mouse) UniProt AccessionID: P07750
- Th2I_Bacterium [cytosol]: symbol S_22; initial 0; levels 0-1. Th2 cells in lungs/small intestine for Bacterium pathway in co-infection (mouse): http://www.ncbi.nlm.nih.gov/mesh/68006377
- TrI_Bacterium [cytosol]: symbol S_23; initial 0; levels 0-1. T regulatory cells in lungs/small intestine (mouse): http://www.ncbi.nlm.nih.gov/mesh/68050378
- Bb [cytosol]: symbol S_24; initial 0; levels 0-1. respiratory bacterium Bordetella bronchiseptica
- DCI_Bacterium [cytosol]: symbol S_25; initial 0; levels 0-1. Dendritic cells in lungs/small intestine for Bacterium pathway in co-infection (mouse): http://www.ncbi.nlm.nih.gov/mesh/68003713
- IFNgII [cytosol]: symbol S_26; initial 0; levels 0-1. Interferon gamma in systemic compartment (mouse) more info: http://www.ncbi.nlm.nih.gov/mesh/68007371
- IgG [cytosol]: symbol S_27; initial 0; levels 0-1. Antibody G (mouse)
- TEL [cytosol]: symbol S_28; initial 0; levels 0-1. total eosinophils (mouse) for more info: http://www.ncbi.nlm.nih.gov/mesh/68004804
- IL10I_Bacterium [cytosol]: symbol S_29; initial 0; levels 0-1. Interleukin 10 in lungs/small intestine for Bacterium pathway in co-infection (mouse): UniProt AccessionID: P18893
- Cb [cytosol]: symbol S_30; initial 0; levels 0-1. Complement node in Bacterium pathway of co-infection (mouse)
- DCII_Bacterium [cytosol]: symbol S_31; initial 0; levels 0-1. Dendritic cells in systemic compartment for Bacterium pathway in co-infection (mouse): http://www.ncbi.nlm.nih.gov/mesh/68003713
- AP [cytosol]: symbol S_32; initial 0; levels 0-1. Activated phagocytes
- EC_Bacterium [cytosol]: symbol S_33; initial 0; levels 0-1. Epithelial cells lungs/intestine (mouse) in the B. Bronchiseptica infection. For more info: http://www.ncbi.nlm.nih.gov/mesh/68004847
- NE_Bacterium [cytosol]: symbol S_34; initial 0; levels 0-1. Recruited neutrophils for Bacterium pathway in co-infection (mouse): http://www.ncbi.nlm.nih.gov/mesh/68009504
- IFNg_Bacterium [cytosol]: symbol S_35; initial 0; levels 0-1. Interferon gamma in lungs/small intestine for Bacterium pathway in the co-infection (mouse): http://www.ncbi.nlm.nih.gov/mesh/68007371
- BC_Bacterium [cytosol]: symbol S_36; initial 0; levels 0-1. B Cells for Bacterium in co-infection (mouse): http://www.ncbi.nlm.nih.gov/mesh/68001402
- IL4II [cytosol]: symbol S_37; initial 0; levels 0-1. Interleukin 4 in systemic compartment (mouse) UniProt AccessionID: P07750
- IFNgI [cytosol]: symbol S_38; initial 0; levels 0-1. Interferon gamma in lungs/small intestine (mouse)
- Th2II_TRetortaeformis [cytosol]: symbol S_39; initial 0; levels 0-1. Th2 cells in systemic compartment in T Retortaeformis pathway in co-infection For more info: http://www.ncbi.nlm.nih.gov/mesh/68018418
- IL10I [cytosol]: symbol S_40; initial 0; levels 0-1. Interleukin 10 in lungs/small intestine (mouse) UniProt AccessionID: P18893
- DCI_TRetortaeformis [cytosol]: symbol S_41; initial 0; levels 0-1. Dendritic cells in lungs/small intestine for T. retortaeformis pathway in co-infection (mouse): http://www.ncbi.nlm.nih.gov/mesh/68003713
- Th1I_TRetortaeformis [cytosol]: symbol S_42; initial 0; levels 0-1. T helper cells subtype I in lungs/small intestine for T Retortaeformis pathway in coinfection. For more info: http://www.ncbi.nlm.nih.gov/mesh/68006377
- Th1II_TRetortaeformis [cytosol]: symbol S_43; initial 0; levels 0-1. T helper cells subtype I in systemic compartment For more info: http://www.ncbi.nlm.nih.gov/mesh/68006377
- Oag [cytosol]: symbol S_44; initial 0; levels 0-1. O-antigen (mouse) for more info: http://www.ncbi.nlm.nih.gov/mesh/68019081
- T0 [cytosol]: symbol S_45; initial 0; levels 0-1. Naive T cells (mouse)
- IL5 [cytosol]: symbol S_46; initial 0; levels 0-1. Interleukin 5 (mouse) UniProt AccessionID: P04401
- TrII [cytosol]: symbol S_47; initial 0; levels 0-1. T regulatory cells in systemic compartment (mouse) for more info: http://www.ncbi.nlm.nih.gov/mesh/68050378
- IgA_Bacterium [cytosol]: symbol S_48; initial 0; levels 0-1. Antibody A for B. bronchiseptica for co-infection (mouse)
- NE_TRetortaeformis [cytosol]: symbol S_49; initial 0; levels 0-1. Recruited neutrophils for T. Retortaeformis pathway in co-infection (mouse): http://www.ncbi.nlm.nih.gov/mesh/68009504
- PH [cytosol]: symbol S_50; initial 0; levels 0-1. Represents pH Phagocytosis (mouse) in coninfection for more info: http://www.ncbi.nlm.nih.gov/mesh/68010587 PH protein in the Drosophila segmentation model (2013)
- TTSSI [cytosol]: symbol S_51; initial 0; levels 0-1. Type three secretion system in the lungs (mouse)
- AgAb_Bacterium [cytosol]: symbol S_53; initial 0; levels 0-1. Antigen Antibody complexes in Bacterium pathway of co-infection (mouse) for more information: http://www.ncbi.nlm.nih.gov/mesh/?term=antigen+antibody+complex

Logical rules
- DCII_TRetortaeformis [cytosol]: level 1 if S_41 = 1; otherwise 0
   inputs: DCI_TRetortaeformis [cytosol] (activates)
   DCI_TRetortaeformis positively regulates DCII_TRetortaeformis [1].
- EC_TRetortaeformis [cytosol]: level 1 if S_9 = 1 or S_52 = 1; otherwise 0
   inputs: IS [extracellular] (activates), AD [cytosol] (activates)
   IS activates EC_TRetortaeformis [1]. AD activates EC_TRetortaeformis [1].
- IgE [cytosol]: level 1 if S_37 = 1 and S_19 = 1 or S_11 = 1 and S_19 = 1; otherwise 0
   inputs: BC_TRetortaeformis [cytosol] (activates), IL4II [cytosol] (activates), IL13 [cytosol] (activates)
   BC in conjunction with IL13 positively regulate IgE [1]. BC in conjunction with IL4II positively regulate IgE [1].
- Th2I_TRetortaeformis [cytosol]: level 1 if S_39 = 1; otherwise 0
   inputs: Th2II_TRetortaeformis [cytosol] (activates)
   Th2II_TRetortaeformis positively regulates Th2I_TRetortaeformis [1]
- IL12II [cytosol]: level 1 if S_31 = 1 and S_45 = 1 and not (S_37 = 1) or S_1 = 1 and S_45 = 1 and not (S_37 = 1); otherwise 0
   inputs: DCII_TRetortaeformis [cytosol] (activates), IL4II [cytosol] (inhibits), T0 [cytosol] (activates), DCII_Bacterium [cytosol] (activates)
   DCII_TRatearformis in conjunction with T0 positively regulates IL12II [1]. DCII_Bacterium and T0 in conjunction positively regulate IL2II [1]. IL4II negatively regulates IL12II [1].
- TTSSII [cytosol]: level 1 if S_51 = 1; otherwise 0
   inputs: TTSSI [cytosol] (activates)
   TTSSI positively regulates TTSSII [1].
- Th1I_Bacterium [cytosol]: level 1 if S_15 = 1; otherwise 0
   inputs: Th1II_Bacterium [cytosol] (activates)
   Th1II_Bacterium positively regulates Th1I_Bacterium [1].
- IgA_TRetortaeformis [cytosol]: level 1 if S_52 = 1 and S_19 = 1; otherwise 0
   inputs: BC_TRetortaeformis [cytosol] (activates), IS [extracellular] (activates)
   BC_TRetortaeformis in conjunction with IS positively regulates IgA_TRetortaeformis [1].